S-4-bromobenzylglutathione cyclopentyl diester
Rattus norvegicus, Comparative Toxicogenomics Database, MeSH C099177

Interactions in context:
- S-4-bromobenzylglutathione cyclopentyl diester results in decreased expression of and results in decreased activity of GLO1 protein (PMID 32643284)
- S-4-bromobenzylglutathione cyclopentyl diester inhibits the reaction [morroniside inhibits the reaction [Glucose results in increased secretion of IL1B protein]] (PMID 32643284)
- S-4-bromobenzylglutathione cyclopentyl diester inhibits the reaction [morroniside inhibits the reaction [Glucose results in increased secretion of IL6 protein]] (PMID 32643284)
- S-4-bromobenzylglutathione cyclopentyl diester inhibits the reaction [morroniside inhibits the reaction [Glucose results in increased secretion of TNF protein]] (PMID 32643284)

Effects on cell and tissue processes:
- S-4-bromobenzylglutathione cyclopentyl diester inhibits the reaction [morroniside inhibits the reaction [Glucose results in decreased osteoblast differentiation]], in Femur, Bone Marrow, Mesenchymal Stem Cells (PMID 32643284)
- S-4-bromobenzylglutathione cyclopentyl diester inhibits the reaction [morroniside inhibits the reaction [Glucose results in increased positive regulation of apoptotic process]], in Femur, Bone Marrow, Mesenchymal Stem Cells (PMID 32643284)
